Scheme of IL-1R and IL-18 activation, signaling and mechanism of inhibition
Interleukin-1 Blockade in Polygenic Autoinflammatory Disorders: Where Are We now?. Hana Malcova, et al. Front Pharmacol. 2020;11:619273. PMC7941751, FIGURE 3

Scheme of IL-1R and IL-18 activation, signaling and mechanism of inhibition. (A) IL-1/IL-18 binding cell membrane IL-1R/IL-18 receptors (structure of binary complexes), (B) signal transmission via TIR domains, (C) initiation of pro-inflammatory response via IRAK-MyD88-TRAF6-TAK1 pathway, activation of transcription factors NFkB via IKK and (d-1) AP-1 via JNK-MKK4/7 (MAP kinases) (d-2), (E) IL-1R blockade by Anakinra (a recombinant antagonist of the IL-1 receptor , (F) IL-1β inhibition by canakinumab and gevokizumab (monoclonal antibodies neutralizing IL-1β), Rilonacept (a soluble receptor predominantly binding IL-1β), (G) IL-18 inhibition by Tadekinig alfa (a human recombinant IL-18 binding protein) (TIR = Toll/Interleukin-1 Receptor domain, MyD88 = Myeloid Differentiation primary response 88, IRAK = Interleukin-1 Receptor Associated kinase, TRAF6 = TNF Receptor Associated Factor 6, TAK1 = Transforming growth factor beta-Activated kinase 1, IKK = NFkB Inhibitor kinase, NFkB = Nuclear Factor Kappa B, MAP = Mitogen Activated Protein kinase, JNK = c-Jun N-terminal kinase AP1 = Activator Protein 1).
